# NCS1
Type: protein
Organism: Homo sapiens
Identifier: P62166
Protein name: Neuronal calcium sensor 1

Curated causal relations that act on it:
IL1RAPL1 (Interleukin-1 receptor accessory protein-like 1) up-regulates the activity of NCS1 by binding.
  Evidence (PMID 12783849; Rattus norvegicus, PC-12 cell): IL1 receptor accessory protein like, a protein involved in X-linked mental retardation, interacts with Neuronal Calcium Sensor-1 and regulates exocytosis. our data show that IL1RAPL interacts only with NCS-1 through its specific C-terminal domain. The functional relevance of IL1RAPL activity was further supported by the inhibitory effect on exocytosis in PC12 cells overexpressing IL1RAPL. Taken together, our data suggest that IL1RAPL may regulate calcium-dependent exocytosis and provide insight into the understanding of physiopathological mechanisms underlying cognitive impairment resulting from IL1RAPL dysfunction.

IL1RAPL2 (X-linked interleukin-1 receptor accessory protein-like 2) up-regulates the activity of NCS1 by binding.
  Evidence (PMID 12783849; Rattus norvegicus, PC-12 cell): IL1 receptor accessory protein like, a protein involved in X-linked mental retardation, interacts with Neuronal Calcium Sensor-1 and regulates exocytosis. our data show that IL1RAPL interacts only with NCS-1 through its specific C-terminal domain. The functional relevance of IL1RAPL activity was further supported by the inhibitory effect on exocytosis in PC12 cells overexpressing IL1RAPL. Taken together, our data suggest that IL1RAPL may regulate calcium-dependent exocytosis and provide insight into the understanding of physiopathological mechanisms underlying cognitive impairment resulting from IL1RAPL dysfunction.